# Etorphine
KEGG compound C11793

Properties:
- Formula: C25H33NO4
- Exact mass: 411.2410
- Mol weight: 411.53

Comment:
- Same as: D07937

Cross-references:
- CAS: 14521-96-1
- PubChem: 13957
- ChEBI: 4912
- NIKKAJI: J21.212A
